IQCB1: innate immunity interactions
Curated in InnateDB. Organism: Homo sapiens.

- Complex of 17 interactors (physical association). anti tag coimmunoprecipitation, epithelial cell, embryonic kidney cell line, PMID 21903422